Complex: Dystrophin-71d-DAPC complex
Organism: Rattus norvegicus
Source: CORUM 5.0

Subunits:
- Dag1
- Dmd
- Dtna
- Dtnb
- Nos1
- Snta1